# The Type 9 Secretory System (T9SS) Family (TC 2.A.130)

Transporter Classification Database family. Class 2: Electrochemical Potential-driven Transporters; subclass 2.A: Porters (uniporters, symporters, antiporters). 2 transport systems.

2.A.130.1.1  The Type IX protein secretory system (T9SS) of about 15 components (Lauber et al. 2018). See the family description for details, and the examples cited below for the characteristics and functions, when known, for the 15 potential constituents, which are listed with functional information in the left hand column of this entry (McBride and Zhu 2013). Veith et al. 2017 and Paillat et al. 2023 have reviewed these T9SSs, and have described 18 (or 19) constituents including regulatory proteins. See the family description and Paillat et al. 2023 for details and potential functions and roles.
Example: SprA, Sov, 2316 aas, forms a 32 stranded β-barrel and is likely to be the channel for the folded protein substrates. Q7MW38 Uncharacterized 8 stranded OM β-barrel protein of 235 aas; associated with PorK and PorN. Q7MXJ5 Putative OM lipoprotein of 827 aas. Multiple copies in some bacteria. Q7MWR1 Predicted TonB-dependent receptor; lipoprotein of 491 aas. Q7MXB7 PorK, GldK, OM lipoprotein of 346 aas. Forms large periplasmic rings with PorN. Q7MXB6 PorL, GldL, IM protein of 516 aas and 2 TMSs. Interacts with PorM and PorX. Q7MXB5 PorM, GldM, IM protein of 361 aas with periplasmic domains. Interacts with PorL, PorK and PlrN. Q7MXB4 PorN, GldN, forms large periplasmic rings with PorK. B2RLE7 GldO, Paralog of PorN; not present in P gingivalis. Both GldN and GldO need to be disrupted to cause loss of motility in F. johnsoniae. Q7MXB8 PorP, SprF, SprP, predicted OM β-barrel protein of 346 aas with multiple copies in some bacteria. Q7MWK8 PorQ, predicted 14 stranded OM β-barrel protein of193 aas, like FadL. Binds PorZ. Q7MXL2 PorT, SprT, predicted 8 stranded OM β-barrel protein of 1123 aas. Q7MXX2 PorU, Predicted C25 protease (gingipain) of 391 aas. Contains an uncleaved T9SS signal. May be the T9SS sortase. Binds PorV. Q7MXX1 PorV, LptO, Predicted 14 stranded OM β-barrel protein of 1160 aas; like FadL. Binds T9SS substrates including PorU. May be a shuttle protein. PorW, SprE, predicted lipoprotein with TPR repeats, of 518 aas. Q7MVV4 [T9SS of Porphyromonas gingivalis]
Substrates: protein
Proteins: Q7MW38 - Uncharacterized protein - Porphyromonas gingivalis (strain ATCC BAA-308 / W83); Q7MXJ5 - Uncharacterized protein - Porphyromonas gingivalis (strain ATCC BAA-308 / W83) - 1 TMS; Q7MWR1 - Uncharacterized protein - Porphyromonas gingivalis (strain ATCC BAA-308 / W83) - 1 TMS; Q7MXB7 - Lipoprotein, putative - Porphyromonas gingivalis (strain ATCC BAA-308 / W83) - 1 TMS; Q7MXB6 - Uncharacterized protein - Porphyromonas gingivalis (strain ATCC BAA-308 / W83) - 2 TMS; Q7MXB5 - Uncharacterized protein - Porphyromonas gingivalis (strain ATCC BAA-308 / W83) - 1 TMS; Q7MXB4 - Uncharacterized protein - Porphyromonas gingivalis (strain ATCC BAA-308 / W83) - 1 TMS; B2RLE7 - Por secretion system protein porN/gldN - Porphyromonas gingivalis (strain ATCC 33277 / DSM 20709 / CIP 103683 / JCM 12257 / NCTC 11834 / 2561) - 1 TMS; Q7MXB8 - Uncharacterized protein - Porphyromonas gingivalis (strain ATCC BAA-308 / W83) - 1 TMS; Q7MWK8 - Uncharacterized protein - Porphyromonas gingivalis (strain ATCC BAA-308 / W83) - 1 TMS; Q7MXL2 - RNA polymerase sigma-70 factor, ECF subfamily - Porphyromonas gingivalis (strain ATCC BAA-308 / W83); Q7MXX2 - Uncharacterized protein - Porphyromonas gingivalis (strain ATCC BAA-308 / W83); Q7MXX1 - Uncharacterized protein - Porphyromonas gingivalis (strain ATCC BAA-308 / W83); Q7MTK4 - TPR domain protein - Porphyromonas gingivalis (strain ATCC BAA-308 / W83) - 2 TMS; Q7MVV4 - Response regulator - Porphyromonas gingivalis (strain ATCC BAA-308 / W83)

2.A.130.1.2  The Type IX secretion system (T9SS) with ~20 putative components, SprA, SprE, SprT, GldK, GldL, GldM, GldN, SprC, SprD, GldB, GldD, GldH, GldI, GldJ, GldA, GldF, GldG, PorV, PorU, and PorZ. The pmf-driven motor (the proton channel) may consist of GldL (like MotA; TC# 2.A.130.1.2) and GldM (like MotB) (Paillat et al. 2023).
Example: About 20 components of the T9SS/gliding motility system of Flavobacterium johnsoniae (Cytophaga johnsoniae). GldK (464 aas; 1TMS, N-erminal) (Q5EGM5) GldL (215 aas; 2TMSs, N-terminal) (Q5EGM4) GldM; GldR1 (513 aas; 1TMS) (Q5EGM3) SprA (2,403 aas; 1TMS) (Q5I6C7) SprE (870 aas; 1TMS) (A1E5T9) SprT (237 aas; 1TMS) (A5FJX0) SprC (483 aas; A1E5U3) SprD (1588 aas; A1E5U4) GldB (318 aas; lipoportein; Q9WWY2) GldD (186 aas; Q9EZL6) GldH (159 aas; lipoprotein; Q8KRP0) GldI (218 aas; peptidyl-prolyl cis-trans isomerase; Q8KRN4) GldJ (428 aas; Q8KRM8) GldN (329 aas; Q5EGM2) GldA (298 aas; O30489) GldF (241 aas; Q93LN1) GldG (561 aas; Q93LN0) PorV (327 aas; A5FN94) PorU (1,278 aas; sortase; WJS96258.1) PorZ 760 aas; periplasmic ligand-binding sensor protein; A5FM32)
Substrates: protein
Proteins: sov (Q5I6C7) - SprA - Flavobacterium johnsoniae (strain ATCC 17061 / DSM 2064 / UW101); porW (A1E5T9) - SprE - Flavobacterium johnsoniae (strain ATCC 17061 / DSM 2064 / UW101) - 1 TMS; porT (A5FJX0) - SprT - Flavobacterium johnsoniae (strain ATCC 17061 / DSM 2064 / UW101); Q5EGM5 - GldK - Flavobacterium johnsoniae - 1 TMS; Q5EGM4 - GldL - Flavobacterium johnsoniae - 2 TMS; Q5EGM3 - GldM - Flavobacterium johnsoniae - 1 TMS; sprC (A1E5U3) - SprC - Flavobacterium johnsoniae (strain ATCC 17061 / DSM 2064 / JCM 8514 / NBRC 14942 / NCIMB 11054 / UW101) (Cytophaga johnsonae) - 1 TMS; FJOH_RS05115 (A1E5U4) - SprD - Flavobacterium johnsoniae (strain ATCC 17061 / DSM 2064 / JCM 8514 / NBRC 14942 / NCIMB 11054 / UW101) (Cytophaga johnsonae) - 1 TMS; Q9WWY2 - GldB - Flavobacterium johnsoniae (Cytophaga johnsonae); Q9EZL6 - GldD - Flavobacterium johnsoniae (Cytophaga johnsonae); gldH (Q8KRP0) - Gliding motility lipoprotein GldH - Flavobacterium johnsoniae (strain ATCC 17061 / DSM 2064 / JCM 8514 / BCRC 14874 / CCUG 350202 / NBRC 14942 / NCIMB 11054 / UW101) (Cytophaga johnsonae) - Cell membrane / Lipid-anchor; Q8KRN4 - Peptidyl-prolyl cis-trans isomerase - Flavobacterium johnsoniae (Cytophaga johnsonae); Q8KRM8 - GldJ - Flavobacterium johnsoniae (Cytophaga johnsonae) - 1 TMS; O30489 - GldA - Cytophaga johnsonae (Flavobacterium johnsoniae) - Vacuole membrane / Multi-pass membrane protein; Q93LN1 - GldF - Cytophaga johnsonae (Flavobacterium johnsoniae) - 6 TMS - Vacuole membrane / Multi-pass membrane protein; Q93LN0 - GldG - Cytophaga johnsonae (Flavobacterium johnsoniae) - 2 TMS - Vacuole membrane / Multi-pass membrane protein; A5FN94 - PorV/PorQ family protein - Flavobacterium johnsoniae (strain ATCC 17061 / DSM 2064 / JCM 8514 / NBRC 14942 / NCIMB 11054 / UW101) (Cytophaga johnsonae); WJS96258.1 - type IX secretion system sortase PorU - Flavobacterium johnsoniae - 1 TMS; porZ (A5FM32) - Periplasmic ligand-binding sensor protein - Flavobacterium johnsoniae (strain ATCC 17061 / DSM 2064 / JCM 8514 / NBRC 14942 / NCIMB 11054 / UW101) (Cytophaga johnsonae) - 1 TMS
Structures: 6EY4, 6H3I, 6H3J
Pfam: PF00005, PF09822